Reaction: chlorophyllide a + H(+) = Pheophorbide a + Mg(2+)
Mass and charge balanced.
Compounds:
- chlorophyllide a (MNXM1108183; chebi:16900), C35H34MgN4O5, charge 0, SMILES C=CC1=C2C=C3C(C)=C(CC)C4=[N+]3[Mg-2]35N2C(=C1C)C=C1[C@@H](C)[C@H](CCC(=O)O)C(=[N+]13)C1=C2C(=C(C)C(=C4)N25)C(=O)[C@@H]1C(=O)OC
- H(+) (MNXM1; mnx:PROTON), H, charge 1, SMILES [H+]
- Pheophorbide a (MNXM1364549; seedM:cpd18004), C35H35N4O5, charge -1, SMILES CC=C1C(C)=C2/C=C3\N=C(C4=C(C(=O)OC)C(=O)C5=C4NC(=C5C)/C=C4\N=C(/C=C/1N2)C(C)=C4CC)[C@@H](CCC(=O)[O-])[C@@H]3C
- Mg(2+) (MNXM653; chebi:18420), Mg, charge 2, SMILES [Mg+2]

The same reaction in each source database:
- ModelSEED: 2 H+ + Chlorophyllide = Mg + Pheophorbide a

Names: chlorophyllide magnesium-lyase (pheophorbide-forming); R09033; RXN-7739; rxn1281_p; magnesium dechelatase
EC numbers: 4.99.1.10 (magnesium dechelatase)
Source identifiers: ModelSEED rxn15901, ModelSEED rxn31902
MetaNetX MNXR198649
